LINC01600
Organism: Homo sapiens
Identifier: Q96MT4
Protein name: Uncharacterized protein encoded by LINC01600

Regulation collected from pathway and interaction resources:
AR (Androgen receptor) regulates transcription of LINC01600 [HTRIdb; PMID 20610535]